Taf12: innate immunity interactions
Curated in InnateDB. Organism: Mus musculus.

COPS2 interacts with Taf12 (physical association). two hybrid, PMID 23441852